Possible Homo sapiens genes, matched automatically to the figure's text: KEAP1, CUL3, SIRT1

Caption: The Nrf2/ARE pathway and cAMP second messenger system together are the key regulators of cellular antioxidant defence. These pathways can be modulated by stilbenes. Stilbenes can activate nuclear localization of Nrf2 and activation of Nrf2 target genes associated with antioxidant defence and autophagy. Autophagy related protein p62 and Nrf2 form a regulatory loop where p62 enables the release of Nrf2 from cytoplasmic Keap1 complex. When cells are not stressed, the excess of cytoplasmic Nrf2 is eliminated by proteasomal degradation. In addition, stilbenes are capable of activating cAMP response element-binding protein (CREB) target genes and the AMPK pathway by PDE inhibition mediated increase of cellular cAMP levels.
Paper: Polyphenol Stilbenes: Molecular Mechanisms of Defence against Oxidative Stress and Aging-Related Diseases. Mika Reinisalo, et al. Oxid Med Cell Longev. 2015;2015:340520. PMC4477219, F2
Pathway figure: Nrf2/ARE pathway and cAMP second messenger system together are the key regulators of cellular antioxidant defence
